Reaction catalysed:
- luteolin 7-O-beta-D-glucuronide + UDP-alpha-D-glucuronate = luteolin 7-O-[(beta-D-glucuronosyl)-(1->2)-(beta-D-glucuronide)] + UDP + H(+)
Rhea reactions: luteolin 7-O-beta-D-glucuronide + UDP-alpha-D-glucuronate = luteolin 7-O-[(beta-D-glucuronosyl)-(1->2)-(beta-D-glucuronide)] + UDP + H(+) (RHEA:14149)

This is EC 2.4.1.190, luteolin-7-O-glucuronide 2''-O-glucuronosyltransferase.
Other names: LMT; uridine diphosphoglucuronate-luteolin 7-O-glucuronide glucuronosyltransferase
Class: Transferases (EC 2.-.-.-) > Glycosyltransferases (EC 2.4.-.-) > Hexosyltransferases (EC 2.4.1.-)
Comments:
- The enzyme participates in the biosynthesis of luteolin triglucuronide, the major flavone found in the photosynthetically-active mesophyll of the primary leaves of Secale cereale (rye).
